9-carboxymethoxymethylguanine
Homo sapiens, Comparative Toxicogenomics Database, MeSH C035400

Effects on cell and tissue processes:
- [epigallocatechin gallate affects regulation of cellular metabolic process] which results in decreased abundance of 9-carboxymethoxymethylguanine, in HT29 Cells (PMID 32512070)
